coenzyme F430 synthetase
Rhea reaction RHEA:52904

Enzyme classification: EC 6.4.1.9, coenzyme F430 synthetase
Equation: 15,17(3)-seco-F430-17(3)-acid + ATP = coenzyme F430 + ADP + phosphate
Left side:
- 15,17(3)-seco-F430-17(3)-acid [15,173-seco-F430-173-acid(5−)]: CHEBI:136888; formula C42H47N6NiO14, charge -5; SMILES C[C@@]12CC(=O)N[C@@]13C[C@H]1[C@@H](CCC(=O)[O-])[C@](C)(CC(N)=O)C4=[N+]1[Ni-2]15N6C(=CC7=[N+]1[C@H](C4)[C@@H](CC(=O)[O-])[C@@H]7CCC(=O)[O-])[C@@H](CCC(=O)[O-])[C@H](CC(=O)[O-])C6=CC(=[N+]35)[C@H]2CCC(=O)[O-]
- ATP [ATP(4−)]: CHEBI:30616; formula C10H12N5O13P3, charge -4; SMILES Nc1ncnc2c1ncn2[C@@H]1O[C@H](COP(=O)([O-])OP(=O)([O-])OP(=O)([O-])[O-])[C@@H](O)[C@H]1O
Right side:
- coenzyme F430 [coenzyme F430(4−)]: CHEBI:60540; formula C42H46N6NiO13, charge -4; SMILES C[C@@]12CC(=O)N[C@@]13C[C@H]1[C@@H](CCC(=O)[O-])[C@](C)(CC(N)=O)C4=[N+]1[Ni-2]15N6C(=CC(=[N+]31)[C@H]2CCC(=O)[O-])[C@@H](CC(=O)[O-])[C@H](CCC(=O)[O-])C6=C1C(=O)CC[C@@H]2C1=[N+]5[C@H](C4)[C@H]2CC(=O)[O-]
- ADP [ADP(3−)]: CHEBI:456216; formula C10H12N5O10P2, charge -3; SMILES Nc1ncnc2c1ncn2[C@@H]1O[C@H](COP(=O)([O-])OP(=O)([O-])[O-])[C@@H](O)[C@H]1O
- phosphate [hydrogenphosphate]: CHEBI:43474; formula HO4P, charge -2; SMILES O=P([O-])([O-])O
Reaction SMILES (left to right): C[C@@]12CC(=O)N[C@@]13C[C@H]1[C@@H](CCC(=O)[O-])[C@](C)(CC(N)=O)C4=[N+]1[Ni-2]15N6/C(=C\C7=[N+]1[C@H](C4)[C@@H](CC(=O)[O-])[C@@H]7CCC(=O)[O-])[C@@H](CCC(=O)[O-])[C@H](CC(=O)[O-])/C6=C/C(=[N+]35)[C@H]2CCC(=O)[O-].NC1=NC=NC2=C1N=CN2[C@@H]1O[C@H](COP(=O)([O-])OP(=O)([O-])OP(=O)([O-])[O-])[C@@H](O)[C@H]1O>>C[C@@]12CC(=O)N[C@@]13C[C@H]1[C@@H](CCC(=O)[O-])[C@](C)(CC(N)=O)C4=[N+]1[Ni-2]15N6/C(=C\C(=[N+]31)[C@H]2CCC(=O)[O-])[C@@H](CC(=O)[O-])[C@H](CCC(=O)[O-])/C6=C1\C(=O)CC[C@@H]2\C1=[N+]\5[C@H](C4)[C@H]2CC(=O)[O-].NC1=NC=NC2=C1N=CN2[C@@H]1O[C@H](COP(=O)([O-])OP(=O)([O-])[O-])[C@@H](O)[C@H]1O.O=P([O-])([O-])O
Status: approved, chemically balanced.
Cross-references: MetaCyc RXN-8063; KEGG R11629

Enzymes curated in Swiss-Prot (3 proteins, 3 organisms):
- Methanosarcina acetivorans (strain ATCC 35395 / DSM 2834 / JCM 12185 / C2A): cfbE, Coenzyme F(430) synthetase (Q8TJZ6; experimental; PMID:27846569)
- Methanosarcina barkeri (strain Fusaro / DSM 804): cfbE, Coenzyme F(430) synthetase (Q46FL3; experimental; PMID:28225763)
- Methanocaldococcus jannaschii (strain ATCC 43067 / DSM 2661 / JAL-1 / JCM 10045 / NBRC 100440) (Methanococcus jannaschii): cfbE, Coenzyme F(430) synthetase (Q57706; by similarity)

Literature: PMID:27846569, PMID:28225763
